Regulon: MET4 regulon
Species: Candida albicans SC5314
Database: YEASTRACT+
Systematic name: C4_04000W_A
Product: Met4p
Targets: 161 genes: 0 with DNA binding evidence, 161 with expression evidence, 0 with both
Sign: positive means that the factor raises the gene's expression

Microarray analysis - WT vs TF Deletion (indirect evidence; PMID 22359502). Strain DAY185. Condition: Grown from overnight YPD cultures and inoculated into 50 ml Spider medium at OD 0.2 for 8 hours at 37°C with 220-rpm agitation. Transcription factor gene deletion. Genes positively regulated (11):
C3_01540W_A, C3_06860C_A, DDR48, ECM331, HTA2, PGA38, PGA6, PHR2, PIL1, SOD4, TPK2

Microarray analysis - wt vs TF mutant (indirect evidence; PMID 22359502). Strain SC5314. Condition: Spider medium. Genes positively regulated (1):
HYR1

RNA-seq - wt vs TF overexpression (indirect evidence; PMID 33724418). Strain SC5143. Condition: YPD 30.C. Genes positively regulated (14):
C1_01130W_A, C2_00390C_A, C3_06810W_A, C4_00500W_A, C6_04470C_A, GAP4, HRT1, MET14, MET15, MET16, MET2, MET6, MET8, SAM2

Microarray analysis - WT vs TF Deletion (indirect evidence; PMID 22359502). Strain DAY185. Condition: Grown from overnight YPD cultures and inoculated into 50 ml Spider medium at OD 0.2 for 8 hours at 37°C with 220-rpm agitation. Transcription factor gene deletion. Genes negatively regulated (87):
ACE2, ADH1, ADH5, ALS1, ALS3, ALS7, AOX1, AOX2, BCR1, C1_08610C_A, C1_11270W_A, C1_11850W_A, CWP419, C2_00940W_A, C2_07630C_A, C3_07350W_A, C4_00860C_A, C5_03510C_A, C6_04420W_A, C7_01510W_A, CAP1, CHT1, CHT3, CIT1, CPH1,
CPH2, CRH11, CRZ1, GPI15, CR_01440C_A, EAP1, EFG1, ENA2, ERG11, ERG25, GAL1, GCA1, GCN4, GLK1, GNP1, GPI2, GSL1, HSP104, HWP1, IFF4, KGD1, KRE1, MDR1, MKC1, PGA1,
PGA11, PGA13, PGA27, PGA32, PGA34, PGA37, PGA48, PGA57, PHO89, PHR1, PIN3, PIR1, PLB3, QDR1, RBR1, RBR2, RBT1, RFG1, RHD3, RME1, RNR22, SAP2, SAP8, SAP9, SPT14,
SUN41, SYN8, TEC1, TPK1, TPO3, TYE7, UGP1, UME6, UTR2, XYL2, YHB1, ZFU2

Microarray analysis - wt vs TF mutant (indirect evidence; PMID 22359502). Strain SC5314. Condition: Spider medium. Genes negatively regulated (48):
AGP2, C1_05160C_A, C1_08350C_A, C1_11320C_A, C1_12910W_A, C4_01340W_A, C6_03370W_A, CRH12, CRZ2, CR_08260C_A, CR_10310W_A, EXG2, FDH1, GPD2, HGT12, HGT6, HWP2, HYR3, HYR4, IFE2, IFF3, IFF5, KIP4, PBR1, PCK1,
PGA10, PGA12, PGA15, PGA16, PGA19, PGA22, PGA25, PGA26, PGA30, PGA31, PGA39, PGA42, PGA44, PGA46, PGA50, PGA60, RHR2, SAP6, SCW4, SOD6, SPR1, STF2, UEC1
